# Grm5
Organism: Rattus norvegicus
Protein name: Metabotropic glutamate receptor 5

Ligands in cell-cell communication lists:
1. Efnb2: listed by ConnectomeDB2025; PMID 15745950